SLC12A5
Organism: Homo sapiens

Complexes listed under this subunit:
SLC12A5 x2 [PDB; PDB:7d8z, PDB:6m23]